Organism: Mus musculus
Source: CORUM
Cell line: B-cell
Purification: pull down
Reference: PMID 12514734

Subunits (3):
- Plcg1 (phospholipase C, gamma 1): 1-phosphatidylinositol 4,5-bisphosphate phosphodiesterase gamma-1
- Blnk (B cell linker): B-cell linker protein
- Lat2 (linker for activation of T cells family, member 2): Linker for activation of T-cells family member 2

Complex: PLC-gamma-1-Lab-Blnk complex, BCR stimulated
LAB could be phosphorylated upon stimulation of splenocytes via the BCR by the Syk tyrosine kinase. The authors propose that BLNK and LAB in B cells are a functionally equivalent pair to SLP-76 and LAT in T cells.
Functions: signaling; B cell mediated immunity; B cell differentiation; plasma membrane
